12-Deoxynogalonic acid (cpd19892) in ModelSEED biochemistry

formula C20H14O7, charge -2, mass 368.0; SMILES CC(=O)CC(=O)c1c(CC(=O)[O-])cc2cc3cccc(O)c3c([O-])c2c1O; InChIKey JRTPXFWLUJOOCB-UHFFFAOYSA-L

Synonyms: 12-deoxynogalonate; [4,5-dihydroxy-10-oxo-3-(3-oxobutanoyl)-9,10-dihydroanthracen-2-yl]acetate; deoxynogalonate

KEGG C18629; MetaCyc CPD-17516; ChEBI 84900

Formed in:
- 7,9,12-Decaketide intermediate 3 <=> 12-Deoxynogalonic acid (rxn16166)
Consumed in:
- O2 + H+ + 12-Deoxynogalonic acid => H2O + Nogalonic acid (rxn16168, EC 1.13.12.22)